RHEA:39683: 3-oxo-(11Z)-octadecenoyl-CoA + NADPH + H(+) = (R)-3-hydroxy-(11Z)-octadecenoyl-CoA + NADP(+)

Left side:
- 3-oxo-(11Z)-octadecenoyl-CoA [(11Z)-3-oxooctadecenoyl-CoA(4−)]: CHEBI:76555; formula C39H62N7O18P3S, charge -4; SMILES CCCCCC/C=C\CCCCCCCC(=O)CC(=O)SCCNC(=O)CCNC(=O)[C@H](O)C(C)(C)COP(=O)([O-])OP(=O)([O-])OC[C@H]1O[C@@H](n2cnc3c(N)ncnc32)[C@H](O)[C@@H]1OP(=O)([O-])[O-]
- NADPH [NADPH(4−)]: CHEBI:57783; formula C21H26N7O17P3, charge -4; SMILES NC(=O)C1=CN([C@@H]2O[C@H](COP(=O)([O-])OP(=O)([O-])OC[C@H]3O[C@@H](n4cnc5c(N)ncnc54)[C@H](OP(=O)([O-])[O-])[C@@H]3O)[C@@H](O)[C@H]2O)C=CC1
- H(+) [hydron]: CHEBI:15378; formula H, charge 1; SMILES [H+]
Right side:
- (R)-3-hydroxy-(11Z)-octadecenoyl-CoA [(3R,11Z)-3-hydroxyoctadecenoyl-CoA(4−)]: CHEBI:76557; formula C39H64N7O18P3S, charge -4; SMILES CCCCCC/C=C\CCCCCCC[C@@H](O)CC(=O)SCCNC(=O)CCNC(=O)[C@H](O)C(C)(C)COP(=O)([O-])OP(=O)([O-])OC[C@H]1O[C@@H](n2cnc3c(N)ncnc32)[C@H](O)[C@@H]1OP(=O)([O-])[O-]
- NADP(+) [NADP(3−)]: CHEBI:58349; formula C21H25N7O17P3, charge -3; SMILES NC(=O)c1ccc[n+]([C@@H]2O[C@H](COP(=O)([O-])OP(=O)([O-])OC[C@H]3O[C@@H](n4cnc5c(N)ncnc54)[C@H](OP(=O)([O-])[O-])[C@@H]3O)[C@@H](O)[C@H]2O)c1
Reaction SMILES (left to right): CCCCCC/C=C\CCCCCCCC(=O)CC(=O)SCCNC(=O)CCNC(=O)[C@H](O)C(C)(C)COP(=O)([O-])OP(=O)([O-])OC[C@H]1O[C@@H](N2C=NC3=C2N=CN=C3N)[C@H](O)[C@@H]1OP(=O)([O-])[O-].NC(=O)C1=CN([C@@H]2O[C@H](COP(=O)([O-])OP(=O)([O-])OC[C@H]3O[C@@H](N4C=NC5=C4N=CN=C5N)[C@H](OP(=O)([O-])[O-])[C@@H]3O)[C@@H](O)[C@H]2O)C=CC1.[H+]>>CCCCCC/C=C\CCCCCCC[C@@H](O)CC(=O)SCCNC(=O)CCNC(=O)[C@H](O)C(C)(C)COP(=O)([O-])OP(=O)([O-])OC[C@H]1O[C@@H](N2C=NC3=C2N=CN=C3N)[C@H](O)[C@@H]1OP(=O)([O-])[O-].NC(=O)C1=CC=C[N+]([C@@H]2O[C@H](COP(=O)([O-])OP(=O)([O-])OC[C@H]3O[C@@H](N4C=NC5=C4N=CN=C5N)[C@H](OP(=O)([O-])[O-])[C@@H]3O)[C@@H](O)[C@H]2O)=C1
Status: approved, chemically balanced.

Literature: PMID:12482854
